Pathway figure: The mechanism of regulation of PLCG2 tyrosine phosphorylation and activation by LAT
Paper: LAT Is Required for Tyrosine Phosphorylation of Phospholipase Cγ2 and Platelet Activation by the Collagen Receptor GPVI. Jean-Max Pasquet, et al. Mol Cell Biol. 1999 Dec;19(12):8326-8334. PMC84916, F8
Automatic matches of the figure's words to Homo sapiens gene names (unchecked): LAT, PLCG2, FYN, LYN, GRB2, SYK

Caption: Model for the mechanism of regulation of PLCγ2 tyrosine phosphorylation and activation by LAT. CRP binding to GPVI triggers tyrosine phosphorylation of the FcR γ-chain, allowing recruitment of Syk and its activation. Syk phosphorylates LAT and SLP-76 via independent pathways. LAT is proposed to recruit PLCγ2 to the membrane through its C-terminal SH2 domain (). LAT also associates with the p85 subunit of PI 3-kinase, leading to the formation of PI-3,4,5-trisphosphate, which is also required for recruitment of PLCγ2 (). SLP-76 is proposed to recruit the Src kinase Fyn or Lyn to PLCγ2, leading to tyrosine phosphorylation. A separate pool of LAT is proposed to associate with SLP-76 via Grb2 and may be involved in the regulation of the Rho/Rac signalling pathways (). This pathway gives rise to a minor route of phosphorylation of SLP-76 but not PLCγ2. PH, pleckstrin homology domain; PIP3, PI-3,4,5-trisphosphate; PIP2, PI-4,5-bisphosphate; IP3, inositol-1,4,5-triphosphate; DAG, diacylglycerol, PKC, protein kinase C.
